Pathway figure: Survival strategies used by E
Paper: Hacker within! Ehrlichia chaffeensis Effector Driven Phagocyte Reprogramming Strategy. Taslima T. Lina, et al. Front Cell Infect Microbiol. 2016;6:58. PMC4885862, Figure 4
Possible Homo sapiens genes, matched automatically to the figure's text: ADAM17, PTPN2, NEDD4, FURIN, TLR2, TLR4, COPA, LAMP1, CAP1

Caption: Survival strategies used by E. chaffeensis during intracellular development. (1) TRP120 interacts with some important enzymes involved in the activation and regulation of host Notch signaling pathways e.g., ADAM17, NEDD4L, and FBW7. These TRP-protein interactions might play an important role in modulation and exploitation of the Notch pathway. (2) E. chaffeensis causes decreased PRR (TLR 2 and 4) expression through downregulation of ERK1/2 and p38 MAPK cell signaling molecules and subsequent inhibition of PU.1 transcription factor. (3) Interaction of TRP47 with host protein PTPN2 or induction of host cell protein kinase A (PKA) by Ehrlichia causes inhibition of IFN-γ mediated tyrosine phosphorylation of JAk/STAT and thus causes decreased cytokine production. (4) E. chaffeensis uses a two component system (TCS) for the inhibition of phagosome lysosome fusion and thus protect itself from degradation by autophagy. (5) The effector protein ECH0825 protects Ehrlichia from ROS by induction of MnSOD and inhibits Bax mediated apoptosis. (6) TRPs interact with host cytoskeletal proteins to facilitate exocytosis or filopodium formation, which helps direct cell to cell transfer. TRP interacting proteins are shown in purple.
